Relations of Homo sapiens RPL32P29 in Comparative Toxicogenomics Database, through Pathway Commons

RPL32P29 is affected by niclosamide [PMID 36318118].